Pentose phosphate pathway in Acinetobacter baumannii AB5075
Subsystem of Curated model of A. baumannii AB5075 (BioModels MODEL2406250009), a genome-scale metabolic model of Acinetobacter baumannii AB5075. It holds 11 reactions and 10 genes.
The model assigns no subsystems; reactions are grouped by the KEGG pathway of their KEGG reaction, so a group may be only a fragment of its pathway.

1. 2-dehydro-D-gluconate reductase (NADPH) (2DGLCNRy), EC 1.1.1.215
   H+ + NADPH + 2-Dehydro-D-gluconate → D-Gluconate + NADP+  (cytosol)
   Genes: ABUW_1449

2. Gluconokinase (GNK), EC 2.7.1.12
   ATP + D-Gluconate → 6-Phospho-D-gluconate + ADP + H+  (cytosol)
   Genes: ABUW_3391

3. 6-phosphogluconate dehydratase (EDD), EC 4.2.1.12
   6-Phospho-D-gluconate → 2-Dehydro-3-deoxy-D-gluconate 6-phosphate + H2O  (cytosol)
   Genes: ABUW_3394

4. 2-dehydro-3-deoxy-phosphogluconate aldolase (EDA), EC 4.1.2.55, 4.1.2.14
   2-Dehydro-3-deoxy-D-gluconate 6-phosphate → Glyceraldehyde 3-phosphate + Pyruvate  (cytosol)
   Genes: ABUW_3393

5. Transaldolase (TALA), EC 2.2.1.2
   Glyceraldehyde 3-phosphate + Sedoheptulose 7-phosphate ⇌ D-Erythrose 4-phosphate + D-Fructose 6-phosphate  (cytosol)
   Genes: ABUW_1671

6. Transketolase (TKT2), EC 2.2.1.1
   D-Erythrose 4-phosphate + D-Xylulose 5-phosphate ⇌ D-Fructose 6-phosphate + Glyceraldehyde 3-phosphate  (cytosol)
   Genes: ABUW_2928 or ABUW_2295 or ABUW_2927 or (ABUW_2927 and ABUW_2928)

7. Phosphogluconate 2 dehydrogenase (PGLCNDH), EC 1.1.1.43
   NADPH + 6-Phospho-2-dehydro-D-gluconate ⇌ 6-Phospho-D-gluconate + 2 H+ + NADP+  (cytosol)
   Genes: ABUW_1449

8. Dehydrogluconokinase (2DHGLCK), EC 2.7.1.13
   ATP + 2 H+ + 2-Dehydro-D-gluconate → ADP + 6-Phospho-2-dehydro-D-gluconate  (cytosol)

9. 6-phosphogluconolactonase (PGL), EC 3.1.1.31
   6-phospho-D-glucono-1,5-lactone + H2O → 6-Phospho-D-gluconate + H+  (cytosol)
   Genes: ABUW_1685

10. Ribulose 5-phosphate 3-epimerase (RPE), EC 5.1.3.1
   D-Ribulose 5-phosphate ⇌ D-Xylulose 5-phosphate  (cytosol)
   Genes: ABUW_3231

11. Gluconokinase (GNKr), EC 2.7.1.12
   ATP + D Gluconate → 6-Phospho-D-gluconate + ADP + H+  (cytosol)